biosintesis lys in Piscirickettsia salmonis
Subsystem of Fuentealb2016 - Genome-scale metabolic reconstruction (iPF215) of Piscirickettsia salmonis LF-89 (BioModels MODEL1610250000), a genome-scale metabolic model of Piscirickettsia salmonis. It holds 2 reactions and 3 genes.

1. L-Aspartate-4-semialdehyde hydro-lyase (adding pyruvate and (rxn01644_c0), EC 4.2.1.52
   L-Aspartate4-semialdehyde + Pyruvate => H+ (cpd00067_c0_c) + 2 H2O (cpd00001_c0_c) + Dihydrodipicolinate  (cytoplasm)
   Genes: 0000000.0.peg.1268

2. meso-2,6-Diaminoheptanedioate carboxy-lyase (rxn00313_c0), EC 4.1.1.20
   H+ (cpd00067_c0_c) + meso-2,6-Diaminopimelate => L-Lysine (cpd00039_c0_c) + CO2 (cpd00011_c0_c)  (cytoplasm)
   Genes: 0000000.0.peg.1059 and 0000000.0.peg.1060 Closed in the default model.

Genes: 0000000.0.peg.1059, 0000000.0.peg.1060, 0000000.0.peg.1268